SBML model, repository sybila/biodivine-boolean-models: Signal Transduction in Fibroblasts (part 4 of 4)

Publication: PMID 18250321

This model represents a set of generic, commonly expressed receptor signaling pathways, including EGFR, G-protein-coupled receptor (alpha i, alpha q, alpha 12/13, and alpha s ligands), integrin, and stress pathways.

- alpha_iR: level 1 if S_110 = 1 and not (S_50 = 1) and not (S_50 = 1 and (not (S_110 = 1) and not (S_86 = 1) and not (S_139 = 1) or S_110 = 1)) or S_139 = 1 and not (S_50 = 1 and (not (S_110 = 1) and not (S_86 = 1) and not (S_139 = 1) or S_110 = 1)) or S_86 = 1 and not (S_50 = 1 and (not (S_110 = 1) and not (S_86 = 1) and not (S_139 = 1) or S_110 = 1)); otherwise 0
   inputs: Palpha_iR (dual effect), alpha_iR (dual effect), B_Arrestin (inhibits), alpha_iL (dual effect)
   alpha-i_R is stimulated by its ligand alpha-i_lig. GRK phosphorylates alpha-i_R, but this has no effect on its own [10, 6, 4, 9, 8]. When GRK does phosphorylate alpha-i_R, B_Arrestin has to be ON to turn alpha-i_R OFF [5, 1]. GRK only phosphorylates alpha-i_R when alpha-i_R is ON [6], so alpha-i_R will be an input to itself. The external inputs will not be dominant to the negative regulators (otherwise the negative regulators really have no effect). Note, our GPCRs are separated into two nodes so that more realistic and precise simulation can be conducted. Since the phosphorylation of GPCRs an
- MKPs: level 1 if S_8 = 1 and S_28 = 1 or S_60 = 1 and S_28 = 1 or S_67 = 1 and S_28 = 1; otherwise 0
   inputs: cAMP (activates), SAPK (activates), Erk (activates), p38 (activates)
   {ERK [10, 3, 5, 8, 11, 6, 9] OR SAPK [2, 1] OR p38 [5, 2, 1]} can activate MKPs, and they are in an AND with cAMP since cAMP induces MKP expression [, 1].
- TAK1: level 1 if S_5 = 1; otherwise 0
   inputs: Tab_12 (activates)
   TAK1 is activated by Tab1 and Tab2 [5, 6, 4, 3, 1]. To simplify the interactions, we have Tab_1_2 representing both forms of TAB.
- p90RSK: level 1 if S_67 = 1 and S_19 = 1 and not (S_90 = 1); otherwise 0
   inputs: Erk (activates), PDK1 (activates), p90RSK (inhibits)
   DEFAULT CONTENT
- Rac: level 1 if S_66 = 1 and S_58 = 1 and S_17 = 1 and not (S_37 = 1 and S_91 = 1 or S_103 = 1 and not (S_92 = 1) or S_76 = 1 and S_91 = 1) or S_114 = 1 and S_58 = 1 and S_17 = 1 and not (S_37 = 1 and S_91 = 1 or S_103 = 1 and not (S_92 = 1) or S_76 = 1 and S_91 = 1) or S_49 = 1 and S_58 = 1 and S_17 = 1 and not (S_37 = 1 and S_91 = 1 or S_103 = 1 and not (S_92 = 1) or S_76 = 1 and S_91 = 1) or S_44 = 1 and (S_82 = 1 and S_92 = 1 and not (S_56 = 1) and not (S_91 = 1) and S_58 = 1 and S_17 = 1 or not (S_92 = 1) and not (S_103 = 1) and S_56 = 1 and not (S_49 = 1) and not (S_114 = 1) and not (S_66 = 1) and S_58 = 1 and S_17 = 1 and not (S_91 = 1) or not (S_82 = 1) and S_56 = 1 and not (S_91 = 1) and S_58 = 1 and S_17 = 1) and not (S_103 = 1 and not (S_92 = 1)); otherwise 0
   inputs: Integrins (activates), Gbg_i (dual effect), Cdc42 (dual effect), Pix_Cool (activates), PAK (dual effect), RasGRF_GRP (dual effect), RhoGDI (inhibits), Rac (dual effect), RalBP1 (inhibits), ECM (activates), DOCK180 (dual effect), Tiam (dual effect), Akt (inhibits), p190RhoGAP (inhibits)
   Rac is defined ON when it is localized at the plasma membrane and GTP loaded. Akt is a negative regulator of Rac [15, 74, 43] and, based on other aspects of the network, will be made dominant when Rac is ON. RalBP1 [23, 52, 63] and p190RhoGAP [69, 61] are GAPs and negative regulators for Rac. RhoGDI is also a negative regulator of Rac [71, 37, 72, 1, 22, 45] because it sequesters GDP/GTP bound Rac. Cell attachment to ECM required for Rac to be localized at the plasma membrane, therefore, ECM AND Integrins a necessary for Rac activation [57]. PAK [67] OR Integrins AND ECM [64] are able to break
- PAK: level 1 if S_91 = 1 and (S_65 = 1 or S_129 = 1 and not (S_85 = 1)) and not (S_38 = 1) or S_56 = 1 and (S_129 = 1 and not (S_85 = 1) or S_65 = 1) and not (S_38 = 1) or S_99 = 1 and S_92 = 1 and (S_56 = 1 or S_91 = 1) and not (S_35 = 1 or S_38 = 1); otherwise 0
   inputs: Cdc42 (activates), PKA (inhibits), Src (activates), PAK (activates), Akt (inhibits), Grb2 (activates), PTP1b (inhibits), Rac (activates), Nck (activates)
   PKA is a dominant negative regulator of PAK [3, 7, 28, 9, 14, 42]. PTP1b is a negative regulator dominant to Src [20]. Cdc42 [35, 31, 29, 28, 32, 17, 36, 19, 23, 21, 4, 16, 37, 13, 10, 2, 15, 38, 34, 8, 18, 6] OR Rac [35, 31, 4, 28, 17, 36, 19, 16, 37, 13, 32, 11, 10, 23, 2, 38, 34, 8, 33, 1] can activate PAK when PAK is bound to Nck [34, 28, 17, 36, 19, 24, 25] OR Grb2 [28]. Binding to Nck, however, is Akt-dependent. Akt block the activation of PAK via Nck [28, 41]. PAK also seems to be a PDK1 substrate [39, 28], however the PDK1 on PAK activation seems to be T cell and PDGF dependent. [28] T
- Fak: level 1 if S_99 = 1 and S_93 = 1 and not (S_104 = 1 and S_93 = 1) or S_58 = 1 and S_42 = 1 and not (S_104 = 1 and S_93 = 1); otherwise 0
   inputs: Integrins (activates), PTEN (inhibits), Talin (activates), Src (activates), Fak (dual effect)
   For the model, Fak is defined as ON when it is autophosphorylated and associated with integrins [45, 41, 8, 11, 48, 54, 6, 23, 13, 35, 9, 3, 50, 26, 7, 20, 24, 53, 16, 43, 40, 30, 29, 1, 25, 15, 20]. Since Talin is the protein that recruits and binds Fak to Integrins [42, 14, 20], Talin AND Integrins must be ON for Fak to be ON. (Note that Integrins ON implies the presence of ECM [see Integrins], so ECM is indirectly required for Fak to be ON. When Fak is ON, it attracts Src which phosphorylates Fak on additional sites, allowing downstream signaling [19, 41, 14, 22, 39, 24, 14, 37, 45, 54, 12,
- Arp_23: level 1 if S_98 = 1; otherwise 0
   inputs: WASP (activates)
   WASP is an activator of Arp_2_3 [4, 10, 9, 5, 15, 12, 14, 1, 8, 7, 3, 16, 2]. When WASP is OFF, Arp_2_3 is OFF. [13]
- Tpl2: level 1 if S_122 = 1; otherwise 0
   inputs: Trafs (activates)
   Tpl2 is activated by Trafs [1]
- Myosin: level 1 if S_25 = 1 and (not (S_77 = 1) or not (S_96 = 1)) and not (S_77 = 1 and S_96 = 1) or S_92 = 1 and (not (S_77 = 1) or not (S_96 = 1)) and not (S_77 = 1 and S_96 = 1) or S_96 = 1 and not (S_77 = 1) and not (S_77 = 1 and S_96 = 1) or S_70 = 1 and (not (S_77 = 1) or not (S_96 = 1)) and not (S_77 = 1 and S_96 = 1) or S_79 = 1 and S_68 = 1 and not (S_96 = 1) and not (S_77 = 1 and S_96 = 1) or S_68 = 1 and not (S_77 = 1) and S_79 = 1 and not (S_77 = 1 and S_96 = 1); otherwise 0
   inputs: RhoK (activates), CaM (activates), PAK (activates), ILK (activates), MLCP (inhibits), MLCK (activates), Myosin (dual effect)
   MLCP turns Myosin OFF if it was ON [12, 11, 8, 3, 5]. If Myosin is OFF, MLCP has no effect and either RhoK [9, 15, 12, 5, 3, 10, 1, 20, 7] OR (CaM [4, 5, 8, 14] AND MLCK [13, 9, 19, 11, 12, 18, 5, 17, 14]) OR ILK [2, 3, 8, 7] OR PAK [9, 7] can turn ON Myosin. The same OR combination will activate Myosin if Mysosin OR MLCP is OFF, but if Myosin is ON and MLCP is OFF, Myosin will remain ON regardless.
- ASK1: level 1 if S_27 = 1; otherwise 0
   inputs: Trx (activates)
   DEFAULT CONTENT
- WASP: level 1 if S_56 = 1 and (S_65 = 1 or S_126 = 1 or S_129 = 1) and (S_99 = 1 or S_93 = 1) and not (S_108 = 1) and not (S_102 = 1) and not (S_102 = 1) or S_93 = 1 and (S_65 = 1 or S_126 = 1 or S_129 = 1) and S_56 = 1 and S_108 = 1 and not (S_102 = 1) or S_99 = 1 and (S_65 = 1 or S_126 = 1 or S_129 = 1) and S_56 = 1 and S_108 = 1 and not (S_102 = 1); otherwise 0
   inputs: Cdc42 (activates), Crk (dual effect), Src (activates), PTPPEST (inhibits), Grb2 (activates), Fak (activates), PIP2_45 (activates), Nck (activates)
   Cdc42 activates WASP [11, 4, 24, 20, 12, 6, 21, 18, 7, 23, 22, 16, 19, 13, 8, 9, 5] and Crk is in an AND with Cdc42 [14]. Ccd42 AND Crk are necessary, but they also require either the activity of Nck [14, 11, 7, 2] OR Grb2 [19, 17, 2], or the activity of PIP2_45 [11, 4, 18, 7, 23, 22, 21, 2, 20, 14, 9, 5] Finally, phophorylation by either Src OR Fak is required for WASP activity [10, 3, 10, 9]. PTPPEST negatively regulates the phosphorylation of WASP, and there is evidence that it works against the phosphorylation of the Src family kinases [1, 15, 25].
- Src: level 1 if S_41 = 1 and not (S_14 = 1 and S_99 = 1) or S_80 = 1 and S_35 = 1 and not (S_14 = 1 and S_99 = 1) or S_23 = 1 and S_50 = 1 and not (S_14 = 1 and S_99 = 1) or S_39 = 1 and not (S_14 = 1 and S_99 = 1) or S_120 = 1 and S_50 = 1 and not (S_14 = 1 and S_99 = 1) or S_93 = 1 and S_35 = 1 and not (S_14 = 1 and S_99 = 1) or S_123 = 1 and S_50 = 1 and not (S_14 = 1 and S_99 = 1); otherwise 0
   inputs: Gai (activates), Src (inhibits), EGFR (activates), Gas (activates), alpha_sR (activates), B_Arrestin (activates), Cas (activates), PTP1b (activates), Fak (activates), PTPa (activates), Csk (inhibits)
   PTPa is a Src activator when Src is phosphorylated on Tyr527 (i.e. OFF)[15, 50, 60, 1, 23, 45]. Cas [19, 40, 25] and PTP1b [53, 1, 16, 60] and Fak [17, 38, 47, 43, 15, 13, 36, 9, 19, 23, 32, 29, 42, 11, 4, 31] are positive regulators. The activation logic is following: (PTP1b AND Cas) OR (Fak AND PTP1b) [31, 16]. Another way to activate Src is through B_Arrestin [22, 17, 3, 10, 59] AND (alpha-s_R [30, 55, 38, 59] OR Gai [44, 49, 31, 14, 59] OR Gas [31, 49, 19, 59]. Csk is a negative regulator which inactivates Src when Src is ON [6, 48, 31, 43, 7, 21, 19, 14, 27, 38, 12, 28, 58, 15, 56, 29, 59
- Raf_Rest: level 1 if S_31 = 1 and not (S_105 = 1) and not (S_100 = 1) or S_100 = 1 and not (S_31 = 1) or not (S_31 = 1 or S_105 = 1 or S_100 = 1); otherwise 0
   inputs: Raf_DeP (dual effect), Raf (inhibits), Raf_Rest (dual effect)
   DEFAULT CONTENT
- MKK3: level 1 if S_95 = 1 and S_97 = 1 or S_36 = 1 and S_97 = 1 or S_92 = 1 and S_97 = 1 or S_69 = 1 and S_97 = 1 or S_30 = 1 and S_97 = 1 or S_83 = 1 and S_97 = 1 or S_84 = 1 and S_97 = 1 or S_136 = 1 and S_97 = 1 or S_24 = 1 and S_97 = 1 or S_89 = 1 and S_97 = 1; otherwise 0
   inputs: ASK1 (activates), MLK1 (activates), Mekk3 (activates), MLK2 (activates), Tpl2 (activates), PAK (activates), TAK1 (activates), Mekk4 (activates), TAO_12 (activates), Mekk2 (activates), MLK3 (activates)
   TAO_1_2 [12] OR Tpl2 [11, 5] OR TAK1 [6, 9, 3, 11, 2] OR MLK3 [9, 2, 11] OR MLK2 [11] OR MLK1 [11] OR MEKK4 [11, 5, 2] OR MEKK3 [8, 3, 11, 5, 14, 7] OR MEKK2 [11, 5] OR PAK [9, 5] can activate MKK3. ASK1 also activate MKK3 [6, 11, 9, 7, 3, 1, 13, 4, 5] and since ASK1 is required for p38/SAPK activation, ASK1 will be in an AND with the other activators.
- PTPPEST: level 1 if S_58 = 1 and S_17 = 1 and not (S_55 = 1 or S_38 = 1); otherwise 0
   inputs: Integrins (activates), PKA (inhibits), ECM (activates), PKC (inhibits)
   Integrins AND ECM activate PTPPEST [2]. PKC OR PKA are negative regulators of PTPPEST [1, 2]. We make them dominant because the phosphorylation state of PTPPEST is not known when regulated by integrins [2].
- RhoGDI: level 1 if not (S_126 = 1 or S_55 = 1 or S_138 = 1) or not (S_55 = 1 or S_138 = 1 or S_126 = 1); otherwise 0
   inputs: PKC (inhibits), AA (inhibits), PIP2_45 (inhibits)
   PIP2_45 [2, 8, 4, 9, 5, 7], AA [2], or PKC [6] are all negative regulators of RhoGDI. They are in an OR relationship. When PIP2_45, AA and PKC are all OFF, RhoGDI is ON.
- PTEN: level 1 if S_44 = 1 and S_29 = 1 and S_54 = 1 and S_56 = 1 and not (S_99 = 1 and S_104 = 1) or S_87 = 1 and not (S_99 = 1 and S_104 = 1); otherwise 0
   inputs: Cdc42 (activates), PTEN (inhibits), Pix_Cool (activates), PI3K (activates), Src (inhibits), Stress (activates), Rho (activates)
   Very little information is known about the activation of PTEN. Cdc42-alphaPIX complex AND Rho AND PI3K have to be present to activate/recruit PTEN [10, 5]. PTEN can be also activated by stress [3, 2]. Src deactivates PTEN when PTEN is ON [2].
- Raf: level 1 if S_92 = 1 and not (S_67 = 1) and not (S_85 = 1) and not (S_118 = 1) and S_105 = 1 or S_118 = 1 and S_105 = 1 or S_105 = 1 and not (S_38 = 1) and not (S_67 = 1) and not (S_85 = 1) or S_99 = 1 and S_7 = 1 and S_92 = 1 and S_73 = 1 and not (S_105 = 1); otherwise 0
   inputs: PKA (inhibits), Src (activates), Raf_Loc (activates), PAK (activates), Erk (inhibits), Raf (dual effect), Akt (inhibits), Ras (dual effect), RKIP (activates)
   Erk is a negative regulator that inactivates Raf-1 [82, 31, 67]. Akt [41, 71, 77, 55, 43, 17, 79, 31, 49, 39] and PKA [31, 75, 76, 43, 77, 82, 85, 79, 77, 49, 67] are negatives, they are in an OR. All of the negative regulators generally inactivate Raf when it was already ON unless exeption is stated below. PP2a is necessary to dephosphorylate the inhibitory site on Raf when Raf was OFF [61, 47, 85, 16, 79, 44, 49]. Pak phosphorylates Raf and is required for the integrin-stimulated and anchorage-dependent activation of Raf, but doesn't seem to be sufficient to activate Raf without Src phosphor
- MKK7: level 1 if S_69 = 1 and S_97 = 1 or S_51 = 1 and S_97 = 1 or S_36 = 1 and S_97 = 1 or S_24 = 1 and S_97 = 1 or S_84 = 1 and S_97 = 1 or S_83 = 1 and S_97 = 1 or S_136 = 1 and S_97 = 1; otherwise 0
   inputs: ASK1 (activates), MLK1 (activates), Mekk1 (activates), Mekk3 (activates), MLK2 (activates), Mekk4 (activates), Mekk2 (activates), MLK3 (activates)
   MEKK1 [3, 9, 4, 7, 2] OR Mekk2 [10] OR Mekk3 [7, 9, 10] OR Mekk4 [7, 9, 2] MLK1 [7] OR MLK2 [7] OR MLK3 [7] can activate MKK7. ASK1 can also activate MKK7 [8, 1, 7, 6, 9], and since ASK1 is required for p38/SAPK activation, ASK1 will be in an AND with the other activators.
- Cbp: level 1 if S_99 = 1 and not (S_112 = 1); otherwise 0
   inputs: Src (activates), SHP2 (inhibits)
   SHP2 is a dominant negative regulator of Cbp [3, 2]. Src activates Cbp [4].
- Crk: level 1 if S_80 = 1 and (S_99 = 1 or S_93 = 1) and not (S_102 = 1); otherwise 0
   inputs: Src (activates), PTPPEST (inhibits), Cas (activates), Fak (activates)
   The main activator of Crk is Cas [16, 10, 9, 3, 12, 13, 8, 5, 6, 14]. It appears that Fak OR Src phosphorylation of paxillin is necessary to localize Crk for subsequent signaling through DOCK180 [, 14, 17], so they are necessary for Crk activation. PTPPEST can block Cas/Crk/DOCK180 signaling by dephosphorylating paxillin [], so PTPPEST will be a negative (dominant) regulator of Crk.
- CaMKK: level 1 if S_79 = 1; otherwise 0
   inputs: PKA (inhibits), CaM (activates)
   DEFAULT CONTENT
- Palpha_iR: level 1 if S_86 = 1 and S_62 = 1; otherwise 0
   inputs: alpha_iR (activates), GRK (activates)
   DEFAULT CONTENT
- ARF: level 1 if S_61 = 1 or S_126 = 1; otherwise 0
   inputs: PIP2_45 (activates), PIP3_345 (activates)
   ARF is a small GTPase that is regulated by numerous GEF's and GAP's [2], but the full details of ARF regulation is not well known and outside the scope of this model. It is known, however, that phospholipids are critical to the regulation of ARF and its GEF's and GAP's [15, 6, 9, 10, 4, 7, 11, 5, 14]. Thus, in the model ARF will be positively regulated by PIP2_45 and PIP3_345 in an OR relation.
- SHP2: level 1 if S_13 = 1; otherwise 0
   inputs: Gab1 (activates)
   Gab1 activates SHP2 {[10, 3, 6, 4, 12, 9, 13, 2, 8]}.
- Shc: level 1 if S_41 = 1 and S_99 = 1 and S_93 = 1 and not (S_113 = 1 and S_104 = 1 and S_99 = 1 and S_41 = 1 and S_93 = 1); otherwise 0
   inputs: Shc (inhibits), PTEN (dual effect), Src (activates), EGFR (activates), Fak (activates)
   PTEN dephosphorylates (i.e, inactivates) Shc [20, 13, 8, 2, 3, 27]. Src [26, 11, 5, 14, 16, 10, 25, 6] AND with FAK [11, 9, 21, 10, 12, 22] AND EGFR [23, 15, 1, 21, 17] activate Shc.
- Tiam: level 1 if S_55 = 1 and (S_118 = 1 or S_18 = 1 or S_126 = 1) and (S_137 = 1 or S_61 = 1) or S_21 = 1 and (S_118 = 1 or S_18 = 1 or S_126 = 1) and (S_137 = 1 or S_61 = 1) or S_99 = 1 and (S_118 = 1 or S_18 = 1 or S_126 = 1) and (S_137 = 1 or S_61 = 1); otherwise 0
   inputs: PKC (activates), Src (activates), PIP2_34 (activates), Ras (activates), Rap1 (activates), CaMK (activates), PIP2_45 (activates), PIP3_345 (activates)
   Ras [2, 16, 14, 11] OR Rap1b [5, 8] OR PIP2_45 [6, 7] are positive regulators of Tiam, but are not sufficient. They are likely responsible for localizing Tiam to the membrane, so they are necessary but not sufficient and in an OR relation. Once at the membrane, PH binding of PI3K products is necessary but not sufficient for Tiam activation [13, 16, 15, 1, 4, 6, 14]. Therefore PIP2_34 OR PIP3_345 are necessary but not sufficient. Finally, phosphorylation by either CamK [14, 12, 6, 7] OR Src [14, 12] OR PKC [14, 12] is necessary to turn on the GEF activity.
- alpha_qR: level 1 if S_116 = 1 and not (S_50 = 1 and (not (S_110 = 1) and not (S_12 = 1) and not (S_116 = 1) or S_110 = 1)) or S_12 = 1 and not (S_50 = 1 and (not (S_110 = 1) and not (S_12 = 1) and not (S_116 = 1) or S_110 = 1)) or S_110 = 1 and not (S_50 = 1) and not (S_50 = 1 and (not (S_110 = 1) and not (S_12 = 1) and not (S_116 = 1) or S_110 = 1)); otherwise 0
   inputs: Palpha_iR (dual effect), alpha_qL (dual effect), B_Arrestin (inhibits), alpha_qR (dual effect)
   alpha-q_R is stimulated by its ligand alpha-q_lig. GRK phosphorylates alpha-q_R, but this has no effect on its own [10, 6, 4, 9, 8]. When GRK does phosphorylate alpha-q_R, B_Arrestin has to be ON to turn alpha-q_R OFF [5, 1]. GRK only phosphorylates alpha-q_R when alpha-q_R is ON [6], so alpha-q_R will be an input to itself. The external inputs will not be dominant to the negative regulators (otherwise the negative regulators really have no effect). Note, our GPCRs are separated into two nodes so that more realistic and precise simulation can be conducted. Since the phosphorylation of GPCRs an
- Palpha_qR: level 1 if S_116 = 1 and S_62 = 1; otherwise 0
   inputs: GRK (activates), alpha_qR (activates)
   DEFAULT CONTENT
- Ras: level 1 if S_133 = 1 or S_112 = 1 or S_66 = 1; otherwise 0
   inputs: RasGRF_GRP (activates), Sos (activates), SHP2 (activates), p120RasGAP (inhibits)
   Sos stimulates Ras [18, 54, 53, 9, 12, 40, 49, 25, 51, 6, 41, 21, 16, 50]. RasGRF stimulates Ras [58, 7, 52, 45, 23, 30, 2, 32]. PI3K stimulates Ras [17, 50, 47]. Shp2 stimulates Ras (via p90, which is not in the network) [34, 5, 24]. All of these are OR. p120Gap is a negative regulator [58, 18, 54, 8, 7, 52, 28, 1, 42] and is not dominant to any of the positive regulators.
- Ca: level 1 if S_3 = 1 and not (S_115 = 1); otherwise 0
   inputs: IP3R1 (activates), ExtPump (inhibits)
   Ca is turned ON when IP3R is ON [12, 14, 2, 7, 1, 5, 8, 3, 4, 9, 13, 10, 6]. Ca is turned OFF by external calcium pump (ExtPmp; [11]). We will make negative regulation by the pump dominant.
- Gai: level 1 if S_38 = 1 and not (S_123 = 1) and not (S_82 = 1) and not (S_120 = 1) and S_128 = 1 or S_86 = 1 and not (S_120 = 1) and not (S_82 = 1) or S_82 = 1 and not (S_43 = 1) and S_120 = 1; otherwise 0
   inputs: RGS (inhibits), Gai (dual effect), PKA (activates), Gbg_i (dual effect), alpha_sL (activates), alpha_iR (activates), alpha_sR (inhibits)
   The main activator of Gai is the GPCR alpha-i_R {[17, 1, 3, 12, 11]}, but alpha-s_R can also stimulate [5, 1, 11]. Gbg_is a GDI for Gai, which keeps Gai OFF when it is OFF {[7, 9, 8, 12]}. PKA is a positive regulator {[5, 1, 13, 15]}. Gai is activated by alpha-i_R when Gai is OFF AND Gbg_is OFF {[1, 7, 9, 8, 5, 1, 11]}. Alternatively, Gai is activated when Gai is OFF AND Gbg_g is OFF AND alpha-s_R is OFF AND PKA is ON and alpha-s_lig are ON {[5, 1, 11, 13, 15]}. RGS is a negative regulator {[10, 6, 2, 14, 18, 12]}. Also, Gai is deactivated by RGS when Gai is GTP-bound (i.e., ON) {[10, 6, 2, 4,
- IP3: level 1 if S_33 = 1 and S_126 = 1 or S_75 = 1 and S_126 = 1; otherwise 0
   inputs: PLC_g (activates), PLC_B (activates), PIP2_45 (activates)
   Either PLC_g OR PLC_B can hydrolyze PIP2_45 to IP3; both are AND to PIP2_45 [5, 16, 7, 12, 9, 24, 23, 18, 1, 22, 11, 8, 14, 19, 3, 20, 17, 2, 21, 6, 4].
- Trafs: level 1 if S_127 = 1; otherwise 0
   inputs: IL1_TNFR (activates)
   Trafs are stimulated by IL1_TNFR [2, 1, 6, 3, 4, 5]
- alpha_sR: level 1 if S_128 = 1 and not (S_50 = 1 and (S_15 = 1 or not (S_128 = 1) and not (S_123 = 1) and not (S_15 = 1))) or S_123 = 1 and not (S_50 = 1 and (S_15 = 1 or not (S_128 = 1) and not (S_123 = 1) and not (S_15 = 1))) or S_15 = 1 and not (S_50 = 1) and not (S_50 = 1 and (S_15 = 1 or not (S_128 = 1) and not (S_123 = 1) and not (S_15 = 1))); otherwise 0
   inputs: alpha_sL (dual effect), Palpha_sR (dual effect), alpha_sR (dual effect), B_Arrestin (inhibits)
   alpha-s_R is stimulated by its ligand alpha-s_lig. GRK phosphorylates alpha-s_R, but this has no effect on its own [13, 4, 2, 6, 12]. When GRK does phosphorylate alpha-s_R, B_Arrestin has to be ON in order to turn alpha-s_R OFF [10, 1]. GRK only phosphorylates alpha-s_R when alpha-s_R is ON [4], so alpha-s_R will be an input to itself. The external inputs will not be dominant to the negative regulators (otherwise the negative regulators really have no effect). Note, our GPCRs are separated into two nodes so that more realistic and precise simulation can be conducted. Since the phosphorylation
- Vinc: level 1 if S_81 = 1 and not (S_126 = 1) and S_124 = 1 and S_42 = 1 or S_42 = 1 and S_99 = 1; otherwise 0
   inputs: Actin (activates), Vinc (activates), Talin (activates), Src (activates), PIP2_45 (inhibits)
   In the model, Vinculin (Vinc) is considered ON when it is in the open conformation. Opening Vinc is a two step process [8]. Talin is required for one step [17, 9, 15, 16, 8, 12, 10]. It's not certain what is responsible for the second step; originally PIP2_45 was thought to be an activator of Vinc [9, 5, 15, 11, 17, 18, 10], so it might be a candidate. However, there is newer evidence that indicates that PIP2_45 is not required for activation, but, rather is involved in the negative regulation of Vinc [8, 21]. At this time, Src is a reasonable candidate [12, 8] and will be used. Therefore Vinc
- Ral: level 1 if S_79 = 1 or S_10 = 1 or S_32 = 1; otherwise 0
   inputs: CaM (activates), AND_34 (activates), RalGDS (activates)
   RalGDS is a positive regulator [1, 6, 2, 11, 12, 10, 9]. CaM is a positive regulator [13, 1, 8]. AND34 is a positive regulator of Ral [7]. These are all in an OR [1, 8, 7].
- PIP2_45: level 1 if S_130 = 1 and S_78 = 1 or S_104 = 1 and S_61 = 1 or S_126 = 1; otherwise 0
   inputs: PTEN (activates), PI3K (inhibits), PLC_g (inhibits), PI4K (activates), PI5K (activates), PLC_B (inhibits), PIP2_45 (activates), PIP3_345 (activates)
   PIP_4 [43, 26, 49, 39, 45, 40, 32, 44, 23] AND PI5K [35, 6, 53, 7, 25, 9, 16, 3, 45, 40, 44, 23] can create PIP2_45. Another way is if PTEN and PIP3_345 are ON, PTEN will dephosphorylate PIP3_345 and create PIP2_45 [27, 46, 49, 52, 19, 7, 49, 4, 54, 44]. PLC_g OR PLC_B is a negative regulator [11, 43, 34, 48, 36, 16, 39, 7, 31, 28, 10, 2, 26, 53, 52, 1, 47] if PIP2_45 is ON [44] but are not strong enough to eliminate all the PIP2_45. PI3K phosphorylates PIP2_45 to PIP3_345 (thus eliminating PIP2_45), so it is also a negative regulator [28, 17, 10, 37, 18, 12, 42, 13, 54, 38, 20, 41, 5, 26, 24,
- IL1_TNFR: level 1 if S_48 = 1; otherwise 0
   inputs: IL1_TNF (activates)
   IL-1_TNFR is stimulated by IL1_TNF.
- Nck: level 1 if S_80 = 1 or S_41 = 1; otherwise 0
   inputs: EGFR (activates), Cas (activates)
   Cas [5, 2] OR EGFR [4, 1] can activate Nck.
- PI4K: level 1 if S_111 = 1 or S_55 = 1 or S_4 = 1 or S_120 = 1 or S_54 = 1; otherwise 0
   inputs: Gai (activates), Gaq (activates), PKC (activates), Rho (activates), ARF (activates)
   Rho stimulates PI4K [2, 5], as does PKC [3], Gai [3], Gaq [3], and ARF [4]. All of these are in an OR relation.
- PP2A: level 1 if not (S_41 = 1) or not (S_41 = 1); otherwise 0
   inputs: EGFR (inhibits)
   Src [6] OR EGFR [6, 9, 2] are negative regulators of PP2A. However, PP2A seems to inactivate Src [1], therefore the effect of Src will fall out of the logic. cAMP [9, 7] can activate PP2A, also, PP2A can reactivate itself [6].
- alpha_1213R: level 1 if S_134 = 1 and not (S_50 = 1 and (not (S_134 = 1) and not (S_132 = 1) and not (S_74 = 1) or S_74 = 1)) or S_74 = 1 and not (S_50 = 1) and not (S_50 = 1 and (not (S_134 = 1) and not (S_132 = 1) and not (S_74 = 1) or S_74 = 1)) or S_132 = 1 and not (S_50 = 1 and (not (S_134 = 1) and not (S_132 = 1) and not (S_74 = 1) or S_74 = 1)); otherwise 0
   inputs: alpha_1213L (dual effect), alpha_1213R (dual effect), B_Arrestin (inhibits), Palpha_1213R (dual effect)
   alpha-12_13_R is stimulated by its ligand alpha-12_13. GRK phosphorylates alpha-12_13_R, but this has no effect on its own [13, 4, 5, 6, 12]. When GRK does phosphorylate alpha-12_13_R and B_Arrestin is on, alpha-12_13_R is off [9, 1]. GRK only phosphorylates alpha-12_13_R when alpha-12_13_R is ON [4], so alpha-12_13_R will be an input to itself. The external inputs will not be dominant to the negative regulators (otherwise the negative regulators really have no effect). Note, our GPCRs are separated into two nodes so that more realistic and precise simulation can be conducted. Since the phosph
- Sos: level 1 if S_129 = 1 and S_108 = 1 and S_61 = 1 or S_65 = 1 and S_61 = 1 and not (S_67 = 1); otherwise 0
   inputs: Crk (activates), Erk (inhibits), Grb2 (activates), Nck (activates), PIP2_45 (inhibits), PIP3_345 (activates)
   PIP2_45 is a negative regulator of Sos, because when it binds Sos's PH domain, it keeps it closed and OFF [27] but has no effect in the activation process. When PI3K is active, it makes PIP3_345 which is necessary for Sos activity [3, 9, 27, 14]. However, activation of Sos is not sufficient for biological activity since is is also necessary that Sos be localized to the membrane. Thus, in this model Sos is defined as ON when it is active AND localized. Grb2 can localize Sos [8, 1, 22, 4, 6, 24, 2, 20, 11], as can Nck AND Crk [10]. Therefore, Grb2 OR {Nck AND Crk} activate Sos [10]. Erk breaks u
- Ga_1213: level 1 if S_132 = 1 and not (S_57 = 1) and not (S_135 = 1) or S_135 = 1 and S_57 = 1 and not (S_71 = 1); otherwise 0
   inputs: p115RhoGEF (inhibits), alpha_1213R (activates), Gbg_1213 (dual effect), Ga_1213 (dual effect)
   DEFAULT CONTENT
- Mekk3: level 1 if S_122 = 1 and not (S_13 = 1) or S_127 = 1 and not (S_13 = 1) or S_91 = 1 and not (S_13 = 1); otherwise 0
   inputs: Trafs (activates), Gab1 (inhibits), IL1_TNFR (activates), Rac (activates)
   Gab1 is a negative regulator of Mekk3 [8, 6]. We will make it dominant. TNFR [8, 2, 4], Trafs [8, 7, 3], and Rac [8, 1] can all activate Mekk3 independently, so they are all in an OR.
- PIP2_34: level 1 if S_130 = 1 and not (S_137 = 1) and S_29 = 1 or S_137 = 1 and not (S_104 = 1) and not (S_78 = 1); otherwise 0
   inputs: PTEN (inhibits), PI3K (activates), PIP2_34 (dual effect), PI4K (activates), PI5K (inhibits)
   PI3K AND PI4K will turn ON PIP2_34 [10, 13, 25, 9, 2, 20, 7, 21, 23, 22, 24, 3, 12, 18]. PTEN OR PI5K can turn OFF PIP2_34 by phosphoylation or dephosphorylation conversions [14, 24, 1, 8, 19, 16, 21, 3, 15]. These negative regulators will only turn PIP2_34 OFF if it was ON.
- AA: level 1 if S_53 = 1; otherwise 0
   inputs: PLA2 (activates)
   AA is activated by PLA2 [1-7].